Rhinosporidiosis
KEGG disease H02400
Category: Parasitic infectious disease

Rhinosporidiosis is a chronic, granulomatous infection caused by Rhinosporidium seeberi, a protist belonging to the mesomycetozoea family of aquatic parasites, which primarily affects the mucous membranes of the nose and eye. Disseminated disease is rare. Rhinosporidium seeberi was first described in 1900. The disease is more common in South India and Sri Lanka.

[Pathogens]
- Rhinosporidium seeberi

[Classification]
- Human diseases in ICD-11 classification > 01 Certain infectious or parasitic diseases > Parasitic diseases > Nonintestinal protozoal diseases > 1F56  Rhinosporidiosis
- Genome-based classification of infectious diseases > Parasitic infections (protists) > Infections caused by Ichthyosporea

[Comment]
- Several authors have proposed that the infection is acquired via direct exposure to contaminated water (ponds, lakes or rivers) or field dust.

[Cross-references]
- ICD-11: 1F56
- MeSH: D012227

[References]
- Das S et al. Nasal rhinosporidiosis in humans: new interpretations and a review of the literature of this enigmatic disease. Med Mycol 49:311-5 (2011) doi:10.3109/13693786.2010.526640
- Reidy JJ et al. Infection of the conjunctiva by Rhinosporidium seeberi. Surv Ophthalmol 41:409-13 (1997) PMID:9163838
- Madana J et al. Rhinosporidiosis of the upper airways and trachea. J Laryngol Otol 124:1139-41 (2010) doi:10.1017/S002221511000126X
